CD40/CD40L signal pathways
Molecular basis and therapeutic implications of CD40/CD40L immune checkpoint. TingTing Tang, et al. Pharmacol Ther. ;219:107709-107709. PMC7886970, F3

The ligation of trimeric mCD40 with mCD40L or sCD40L results in the recruitment of signal molecules TRAFs to CD40 cytoplasmic domain. CD40 cytoplasmic domain contains two distinct TRAF binding sites. TRAF1, TRAF2, TRAF3 and TRAF5 bind competitively to one site and TRAF6 binds to another. CD40/CD40L ligation activates the canonical NF-κB pathway (IKKα, IKKβ and IKKγ dependent) and non-canonical NF-κB pathway (IKKα dependent), leading to nuclear translocation of p50/p65, p65/p65 and p52/RelB dimers and their DNA binding. Other well-documented downstream pathways of CD40-TRAF interaction include the three MAPK pathways (p38, ERK1/2 and JNK) and PI3K/AKT pathway, leading to AP1 nuclear translocation and DNA binding. In addition to TRAF-mediated signaling, CD40 can activate the JAK3/STATs pathways. Abbreviations: Ab, antibody; AKT, protein kinase B; AP1, activator protein 1; CD40L, CD40 ligand; ERK1/2, extracellular signal-regulated kinases 1/2; IKK, inhibitor of NF-κB kinase; IκB, NF-κB inhibitor; JNK, c-Jun N-terminal kinase; MEK1, MAPK/ERK kinase; NF-κB, nuclear factor kappa-B; NIK, NF-κB kinase inducing kinase; JAK3, janus kinase 3; PI3K, phosphoinositide-3-kinase; STAT, signal transducer and activator of transcription; TAK1, TGFβ-activated kinase 1; TRAF, tumor necrosis factor receptor-associated factor.

Possible Homo sapiens genes, matched automatically to the figure's text: SRC, JAK3, TRAF6, TRAF1, TRAF2, TRAF3, TRAF5, RELB, STAT3
Possible Mus musculus genes, matched automatically to the figure's text: Src, ras, ap, Jak3, Traf6, Traf1, Traf2, Traf3, Traf5, Relb, Stat3
